D-Fructose 1,6-bisphosphate = Dihydroxy-acetone phosphate + D-Glyceraldehyde 3-phosphate ( Pentose phosphate cycle )

Organism: Homo sapiens
Source: INOH (Pathway Commons 12) MI0024750

Steps:

Step 1: Lyase process
Inputs: D-Fructose 1,6-bisphosphate
Outputs: D-Glyceraldehyde 3-phosphate + Dihydroxy-acetone phosphate
Reversible.
Location: cell
Enzyme or catalyst: ALDOC | ALDOA | ALDOB
Follows, from another pathway: D-Fructose 6-phosphate + D-Glyceraldehyde 3-phosphate = D-Erythrose 4-phosphate + D-Xylulose 5-phosphate ( Pentose phosphate cycle )

Participating genes (3): ALDOA, ALDOB, ALDOC